Reaction: 1-(5-Phospho-D-ribosyl)-5-amino-4-imidazolecarboxylate + PurE <-> Enzyme-ligand complex (SABIO-RK)

Escherichia coli: 5-(carboxyamino)imidazole ribonucleotide mutase (EC 5.4.99.18), purE (P0AG18). Source: N5-CAIR mutase: role of a CO2 binding site and substrate movement in catalysis (PMID 17298082).
  - PurE + 1-(5-Phospho-D-ribosyl)-5-amino-4-imidazolecarboxylate => Enzyme-ligand complex
  - 1-(5-Phospho-D-ribosyl)-5-amino-4-imidazolecarboxylate + PurE => Enzyme-ligand complex